dolichyldiphosphatase
EC 3.6.1.43
Class: Hydrolases > Acting on acid anhydrides > In phosphorus-containing anhydrides
Systematic name: dolichyl-diphosphate phosphohydrolase
Also called: dolichol diphosphatase; dolichyl pyrophosphatase; dolichyl pyrophosphate phosphatase; dolichyl diphosphate phosphohydrolase; Dol-P-P phosphohydrolase

Reaction:
* dolichyl diphosphate + H2O = dolichyl phosphate + phosphate

Reactions in KEGG:
* Dolichyl diphosphate + H2O <=> Dolichyl phosphate + Orthophosphate (R01004)

Substrates:
* dolichyl diphosphate; H2O

Products:
* dolichyl phosphate; phosphate

Pathways:
* N-Glycan biosynthesis (map00510)
* Metabolic pathways (map01100)

Orthologs:
* dolichyldiphosphatase (DOLPP1, K07252): human DOLPP1; budding yeast CAX4; Arabidopsis LPPgamma

History:
* EC 3.6.1.43 created 1989

References:
* Naumov AV et al. Two pathways of dephosphorylation of dolichyl diphosphate in yeasts. Biochemistry (Mosc) 50:551-556 (1985)
